Ferrichrome biosynthesis in Schizosaccharomyces pombe (strain 972 / ATCC 24843) (Fission yeast)

Class: Siderophore biosynthesis

Member: L-ornithine N(5)-monooxygenase, gene sib2, UniProt Q9P7T0, EC 1.14.13.196
  L-ornithine + NADPH + O2 = N(5)-hydroxy-L-ornithine + NADP(+) + H2O [RHEA:41508]
  L-ornithine + NADH + O2 = N(5)-hydroxy-L-ornithine + NAD(+) + H2O [RHEA:41512]
  Cofactors: FAD
  Location: Cytoplasm. Nucleus
  Function: Catalyzes the conversion of L-ornithine to N(5)-hydroxyornithine, the first step in the biosynthesis of all hydroxamate-containing siderophores, such as ferrichrome.
  Evidence for the pathway: experimental (PMID:15689108)
